Terpenoid biosynthesis via the MEP pathway in engineered Synechocystis
Metabolic Engineering of Synechocystis sp. PCC 6803 for Production of the Plant Diterpenoid Manoyl Oxide. Elias Englund, et al. ACS Synth Biol. 2015 Dec 18;4(12):1270-1278. PMC4685428, Figure 1

Terpenoid biosynthesis via the MEP pathway in engineered Synechocystis. The native enzymes relevant for this paper are marked in blue, and the introduced C. forskohlii enzymes in green. Hemi-, mono- and sesquiterpenoids have not been identified in Synechocystis and are marked with dashed boxes. Abbreviations used: G3P = glyceraldehyde 3-phosphate, DXP = 1-deoxy-d-xylulose 5-phosphate, MEP = methylerythritol-4-phosphate, CDP-ME = diphosphocytidylyl methylerythritol, CDP-MEP = methylerythritol-2-phosphate, ME-cPP = methylerythritol-2,4-cyclodiphosphate, HMBPP = hydroxymethylbutenyl diphosphate, IPP = isopentenyl diphosphate, DMAPP = dimethylallyl diphosphate, GPP = geranyl diphosphate, FPP = farnesyl diphosphate, GGPP = geranylgeranyl diphosphate, NADP(H) = nicotinamide adenine dinucleotide phosphate, CTP/CMP = cytidine tri(mono)phosphate, PPi = diphosphate, ATP/ADP = adenosine tri(di)phosphate, Fdred/ox = ferredoxin reduced/oxidized, OPP = diphosphate group.

Text mining of the figure suggests these Homo sapiens genes: MATN1, WDTC1, C5, CNOT11, PLAC8, SLC25A1, FBN1, PTPN5
